MNXR169105: reaction in the MetaNetX namespace

Reaction: N-acetylneuraminate + a ganglioside GD1b = a ganglioside GT1b + H2O
Mass and charge balanced.
Compounds:
- N-acetylneuraminate (MNXM1106046; chebi:35418), C11H18NO9, charge -1, SMILES CC(=O)N[C@H]1[C@H]([C@H](O)[C@H](O)CO)OC(O)(C(=O)[O-])C[C@@H]1O
- a ganglioside GD1b (MNXM152664; chebi:82939), C52H82N4O39*2, charge -2, SMILES [*]C(=O)N[C@@H](CO[C@@H]1O[C@H](CO)[C@@H](O[C@@H]2O[C@H](CO)[C@H](O[C@@H]3O[C@H](CO)[C@H](O)[C@H](O[C@@H]4O[C@H](CO)[C@H](O)[C@H](O)[C@H]4O)[C@H]3NC(C)=O)[C@H](O[C@]3(C(=O)[O-])C[C@H](O)[C@@H](NC(C)=O)[C@H]([C@H](O)[C@@H](CO)O[C@]4(C(=O)[O-])C[C@H](O)[C@@H](NC(C)=O)[C@H]([C@H](O)[C@H](O)CO)O4)O3)[C@H]2O)[C@H](O)[C@H]1O)[C@@H]([*])O
- a ganglioside GT1b (MNXM152097; chebi:82940), C63H98N5O47*2, charge -3, SMILES [*]C(=O)N[C@@H](CO[C@@H]1O[C@H](CO)[C@@H](O[C@@H]2O[C@H](CO)[C@H](O[C@@H]3O[C@H](CO)[C@H](O)[C@H](O[C@@H]4O[C@H](CO)[C@H](O)[C@H](O[C@]5(C(=O)[O-])C[C@H](O)[C@@H](NC(C)=O)[C@H]([C@H](O)[C@H](O)CO)O5)[C@H]4O)[C@H]3NC(C)=O)[C@H](O[C@]3(C(=O)[O-])C[C@H](O)[C@@H](NC(C)=O)[C@H]([C@H](O)[C@@H](CO)O[C@]4(C(=O)[O-])C[C@H](O)[C@@H](NC(C)=O)[C@H]([C@H](O)[C@H](O)CO)O4)O3)[C@H]2O)[C@H](O)[C@H]1O)[C@@H]([*])O
- H2O (WATER; mnx:WATER), H2O, charge 0, SMILES [H]O[H]

The same reaction in each source database:
- Rhea 47828: a ganglioside GT1b + H2O = a ganglioside GD1b + N-acetylneuraminate
